EC 4.3.2.2: adenylosuccinate lyase (BRENDA) (part 2 of 3)
Reaction: N6-(1,2-dicarboxyethyl)AMP = fumarate + AMP

Sivendran, S.; Segall, M.L.; Rancy, P.C.; Colman, R.F. Effect of Asp69 and Arg310 on the pK of His68, a key catalytic residue of adenylosuccinate lyase (2007), Protein Sci., 16, 1700-1707.
Organisms: Bacillus subtilis
Natural substrates and products: (S)-2-[5-amino-1-(5-phospho-D-ribosyl)imidazole-4-carboxamido]succinate -> fumarate + 5-amino-1-(5-phospho-D-ribosyl)imidazole-4-carboxamide; N6-(1,2-dicarboxyethyl)AMP -> fumarate + AMP
Substrates and products: 5-aminoimidazole-(N-succinylocarboxamide) ribotide -> 5-aminoimidazole-4-carboxamide ribotide + fumarate; adenylosuccinate -> AMP + fumarate
KM: 0.0015 mM for adenylosuccinate (mutant D69E); 0.0021 mM for adenylosuccinate (wild-type enzyme); 0.0071 mM for adenylosuccinate (mutant R310K); 0.0093 mM for adenylosuccinate (mutant D69N); 0.023 mM for adenylosuccinate (mutant R310Q)
Specific activity: 0.000083 µmol/min/mg (mutant R310Q, pH 7.0); 0.04 µmol/min/mg (mutant D69N, pH 7.0); 0.1 µmol/min/mg (mutant R310K, pH 7.0); 0.4 µmol/min/mg (mutant D69E, pH 7.0); 1.75 µmol/min/mg (wild-type enzyme, pH 7.0)
Variants: D69E (mutant exibits an increase in its pK2); D69N (mutant exibits a decrease in its pK2); R310K (mutant shows little change in pK2); R310Q (mutant exibits a decrease in its pK2)
Molecular weight: 147000 Da (determined by native polyacrylamide gel electrophoresis, wild-type enzyme); 148000 Da (determined by native polyacrylamide gel electrophoresis, mutant R310K); 176000 Da (determined by light scattering, mutant D69N); 182000 Da (determined by light scattering, mutant R310K); 191000 Da (determined by light scattering, wild-type enzyme); 194000 Da (determined by light scattering, mutant D69E)
pH optimum: 7 (activity assay)
Temperature optimum: 25 °C (activity assay)
Cloning: for expression in Escherichia coli BL21DE3 cells
Purification: using nickel nitrilotriacetic acid-agarose
Names used: adenylosuccinate lyase; ASL

Segall, M.L.; Cashman, M.A.; Colman, R.F. Important roles of hydroxylic amino acid residues in the function of Bacillus subtilis adenylosuccinate lyase (2007), Protein Sci., 16, 441-448.
Organisms: Bacillus subtilis
Natural substrates and products: (S)-2-[5-amino-1-(5-phospho-D-ribosyl)imidazole-4-carboxamido]succinate -> fumarate + 5-amino-1-(5-phospho-D-ribosyl)imidazole-4-carboxamide; N6-(1,2-dicarboxyethyl)AMP -> fumarate + AMP
Substrates and products: 5-aminoimidazole-(N-succinylocarboxamide) ribotide -> 5-aminoimidazole-4-carboxamide ribotide + fumarate; adenylosuccinate -> AMP + fumarate
KM: 0.00177 mM for adenylosuccinate (wild-type enzyme); 0.00224 mM for adenylosuccinate (mutant S94A); 0.0128 mM for adenylosuccinate (mutant S306A); 0.0177 mM for adenylosuccinate (mutant T93A); 0.0192 mM for adenylosuccinate (mutant T140A)
kcat: 0.00048 s-1 for adenylosuccinate (mutant T140A); 0.00689 s-1 for adenylosuccinate (mutant S306A); 0.01 s-1 for adenylosuccinate (mutant T93A); 1.14 s-1 for adenylosuccinate (mutant S94A); 1.74 s-1 for adenylosuccinate (wild-type enzyme)
Specific activity: complementation of inactive mutant ASLs, maximum specific activity, T140A + H141Q, T93A + H68Q, S306A + H68Q 0% wild-type activity; 0.068 µmol/min/mg (complementation of inactive mutant ASLs, maximum specific activity, T93A + H141Q, 3.0% wild-type activity); 0.096 µmol/min/mg (complementation of inactive mutant ASLs, maximum specific activity, S306A + H141Q, 4.6% wild-type activity); 0.21 µmol/min/mg (complementation of inactive mutant ASLs, maximum specific activity, T93A + K268Q, 10.1% wild-type activity); 0.24 µmol/min/mg (complementation of inactive mutant ASLs, maximum specific activity, T140A + H68Q, 11.5% wild-type activity); 0.32 µmol/min/mg (complementation of inactive mutant ASLs, maximum specific activity, S306A + K268Q, 15.4% wild-type activity); 0.32 µmol/min/mg (complementation of inactive mutant ASLs, maximum specific activity, T140A + K268Q, 15.4% wild-type activity)
Variants: S306A (conserved amino acid in all adenylosuccinate lyases, mutant for testing the involvement of the residue in the enzyme function); S94A (conserved amino acid in all adenylosuccinate lyases, mutant for testing the involvement of the residue in the enzyme function); T140A (conserved amino acid in all adenylosuccinate lyases, mutant for testing the involvement of the residue in the enzyme function); T93A (conserved amino acid in all adenylosuccinate lyases, mutant for testing the involvement of the residue in the enzyme function)
Molecular weight: 193000 Da (determined by native polyacrylamide gel electrophoresis, mutant S93A); 194000 Da (determined by native polyacrylamide gel electrophoresis, mutant T93A); 194800 Da (determined by analytical ultracentrifugation, mutant T140A); 196000 Da (determined by native polyacrylamide gel electrophoresis, wild-type enzyme); 199700 Da (determined by analytical ultracentrifugation, wild-type enzyme); 216400 Da (determined by analytical ultracentrifugation, mutant S306A)
pH optimum: 7 (activity assay)
Temperature optimum: 25 °C (activity assay)
Cloning: for expression in Escherichia coli strain BL21DE3
Purification: using nickel affinity chromatography
Names used: adenylosuccinate lyase; ASL

De Zoysa Ariyananda, L.; Colman, R.F. Evaluation of types of interactions in subunit association in Bacillus subtilis adenylosuccinate lyase (2008), Biochemistry, 47, 2923-2934.
Organisms: Bacillus subtilis
Protein: purB (P12047)
Natural substrates and products: 5-aminoimidazole-4-(N-succinylcarboxamide) ribonucleotide -> 5-aminoimidazole-4-carboxamide ribonucleotide + fumarate; succinyladenosine monophosphate -> AMP + fumarate
Substrates and products: 5-aminoimidazole-4-(N-succinylcarboxamide) ribonucleotide -> 5-aminoimidazole-4-carboxamide ribonucleotide + fumarate (i.e. SAICAR; product: i.e. AICAR)
Inhibitors (-): KBr (presence of increasing concentrations of KBr of 0.12.5 M disrupt electrostatic interactions leading to ASL dissociation and loss of catalytic activity); as hydrophobic interactions are weakened at 8°C and 4°C, the catalytic activity of ASL decreases strikingly and the enzyme dissociates to a mixture of monomer-dimer-trimer, with small amounts of tetramer
Specific activity: specific activities of different enzyme variants with different subunit numbers; 0.2 µmol/min/mg (wild-type enzyme at 4 mg/ml and 4°C); 0.4 µmol/min/mg (wild-type enzyme at 4 mg/ml and 8°C); 1.7 µmol/min/mg (wild-type enzyme at 4 mg/ml and 25°C)
Variants: E239M (site-directed mutagenesis, the mutant shows reduced Vmax, increased Km, and lower molecular weight compared to the wild-type enzyme, subunit structure analysis); E239Q (site-directed mutagenesis, the mutant shows reduced Vmax, increased Km, and lower molecular weight compared to the wild-type enzyme, subunit structure analysis); E239R (site-directed mutagenesis, the mutant shows reduced Vmax, increased Km, and lower molecular weight compared to the wild-type enzyme, subunit structure analysis); H299K (site-directed mutagenesis, the mutant shows reduced Vmax, increased Km, and lower molecular weight compared to the wild-type enzyme, subunit structure analysis); H299R (site-directed mutagenesis, the mutant shows reduced Vmax, increased Km, and lower molecular weight compared to the wild-type enzyme, subunit structure analysis); R167E (site-directed mutagenesis, the mutant shows reduced Vmax, increased Km, and lower molecular weight compared to the wild-type enzyme, subunit structure analysis); R167Q (site-directed mutagenesis, the mutant shows reduced Vmax, increased Km, and lower molecular weight compared to the wild-type enzyme, subunit structure analysis)
Subunits: tetramer (a homotetramer in which three subunits contribute to each of four active sites, analytical ultracentrifugation, gel filtration, circular dichroism spectroscopy, and interaction analysis, overview. ASL is active and exists as 100% tetramer at 25°C, while at 8°C and 4°C, as hydrophobic interactions are weakened, the catalytic activity decreases strikingly and the enzyme dissociates to a mixture of monomer-dimer-trimer, with small amounts of tetramer. In the presence of increasing concentrations of KBr of 0.12.5 M, which disrupts electrostatic interactions, ASL is dissociated initially to monomerdimer, with small amounts of trimer-tetramer, and then the monomer species predominates along with small amounts of trimer-tetramer, analytical ultracentrifugation, homology modelling of wild-type and mutant enzymes, overview)
pH optimum: 7 (assay at)
Temperature optimum: 25 °C (assay at)
Cloning: expression of His6-tagged wild-type and mutant enzymes in Escherichia coli strain BL21
Purification: recombinant His6-tagged wild-type and mutant enzymes from Escherichia coli strain Bl21 by nickel affinity chromatography
Names used: ASL

Bulusu, V.; Srinivasan, B.; Bopanna, M.P.; Balaram, H. Elucidation of the substrate specificity, kinetic and catalytic mechanism of adenylosuccinate lyase from Plasmodium falciparum (2008), Biochim. Biophys. Acta, 1794, 642-654.
Organisms: Plasmodium falciparum
Protein: adsl (O15918)
Reaction and mechanism: (S)-2-[5-amino-1-(5-phospho-D-ribosyl)imidazole-4-carboxamido]succinate = fumarate + 5-amino-1-(5-phospho-D-ribosyl)imidazole-4-carboxamide (kinetic and catalytic uni-bi rapid equilibrium ordered mechanism, key role for the conserved Ser298 in catalysis and pivotal role of the substrate in the activation of the catalytic base, detailed overview); N6-(1,2-dicarboxyethyl)AMP = fumarate + AMP (kinetic and catalytic mechanism, the enzyme follows a rapid equilibrium ordered bi-uni mechanism in the reverse direction in which AMP binds first to the enzyme followed by fumarate, key role for the conserved Ser298 in catalysis and pivotal role of the substrate in the activation of the catalytic base, detailed overview)
Natural substrates and products: 5-aminoimidazole-4-(N-succinylcarboxamide) ribonucleotide -> 5-aminoimidazole-4-carboxamide ribonucleotide + fumarate (first step common to both de novo and the salvage pathways in purine biosynthesis); adenylosuccinate lyase is the only enzyme in the purine biosynthetic pathway that catalyzes two distinct, but chemically similar reactions; succinyladenosine monophosphate -> AMP + fumarate (second step common to both de novo and the salvage pathways in purine biosynthesis)
Substrates and products: 5-aminoimidazole-4-(N-succinylcarboxamide) ribonucleotide <=> 5-aminoimidazole-4-carboxamide ribonucleotide + fumarate (i.e. SAICAR, SAICAR synthesis in vitro; product: i.e. AICAR); succinyladenosine monophosphate -> AMP + fumarate
Inhibitors (-): 5-aminoimidazole-4-carboxamide ribonucleoside (50% inhibition at 0.167 mM); AMP (product inhibition competitive versus succinyladenosine monophosphate)
Ki: 0.093 mM for AMP (pH 7.4, 25°C)
KM: thermodynamics and kinetics, initial velocity and transient kinetics of succinyladenosine monophosphate cleavage, overview; 0.032 mM for succinyladenosine monophosphate (pH 7.4, 25°C); 0.034 mM for AMP (pH 7.4, 25°C); 0.76 mM for fumarate (pH 7.4, 25°C)
kcat: 2.9 s-1 for AMP (pH 7.4, 25°C); 2.9 s-1 for fumarate (pH 7.4, 25°C); 7.5 s-1 for succinyladenosine monophosphate (pH 7.4, 25°C)
Variants: S298A (site-directed mutagenesis, the mutation does not lead to gross changes in the structural properties of ASL, but the specific activity of S298A mutant is 1000fold lower than that of the wild enzyme, the specific activity remains unchanged upon variation of pH); S298C (site-directed mutagenesis, the mutation does not lead to gross changes in the structural properties of ASL, but the activity of the S298C mutant is completely lost)
Subunits: tetramer (4 * 55000, recombinant His-tagged enzyme, SDS-PAGE, 4 * 56235, recombinant His-tagged enzyme, mass spectrometry)
Molecular weight: 55000 Da (4 * 55000, recombinant His-tagged enzyme, SDS-PAGE, 4 * 56235, recombinant His-tagged enzyme, mass spectrometry); 56235 Da (4 * 55000, recombinant His-tagged enzyme, SDS-PAGE, 4 * 56235, recombinant His-tagged enzyme, mass spectrometry)
pH optimum: 7.4 (assay at)
pH range: 5.8-9
Temperature optimum: 25 °C (assay at); 37 °C (reverse reaction SAICAR synthesis)
Cloning: expression of wild-type and mutant enzymes in Escherichia coli strain DH5alpha
Names used: ASL

Gitiaux, C.; Ceballos-Picot, I.; Marie, S.; Valayannopoulos, V.; Rio, M.; Verrieres, S.; Benoist, J.F.; Vincent, M.F.; Desguerre, I.; Bahi-Buisson, N. Misleading behavioural phenotype with adenylosuccinate lyase deficiency (2009), Eur. J. Hum. Genet., 17, 133-136.
Organisms: Homo sapiens
Protein: ADSL (P30566) (gene ADSL)
Natural substrates and products: adenylosuccinate lyase deficiency is a rare autosomal disorder of de novo purine synthesis, which results in the accumulation of succinylpurines in body fluids. Patients with adenylosuccinate lyase deficiency show a variable combination of mental retardation, epilepsy and autistic features, overview
Variants: enzyme deficiency due to homozygous missense mutation T674C leading to the amino acid exchange M225T in the exon 6 of the ADSL gene causes a phenotype with global developmental delay, motor apraxia, severe speech deficits, seizures and behavioural features, which combines excessive laughter, a very happy disposition, hyperactivity, a short attention span, the mouthing of objects, tantrums and stereotyped movements that give a behavioural profile mimicking Angelman syndrome, the patients have an increased succinyladenosine/5-aminoimidazole-4-(N-succinylcarboxamide) ribonucleotide ratio of 1.6 compared to wild-type humans, overview
Names used: ADSL

Lopez, J.M. Is ZMP the toxic metabolite in Lesch-Nyhan disease? (2008), Med. Hypotheses, 71, 657-663.
Organisms: Homo sapiens
Natural substrates and products: 5-aminoimidazole-4-(N-succinylcarboxamide) ribonucleotide -> 5-aminoimidazole-4-carboxamide ribonucleotide + fumarate (product: ZMP accumulation in the brain of Lesch-Nyhan disease patients induces inhibition of mitochondrial oxidative phosphorylation and adenylosuccinate lyase activity, followed by dowregulation of ATP levels and multifocal cell death in the cerebellum. ZMP is an inhibitor of the bifunctional enzyme adenylosuccinate lyase, a deficiency of this enzyme causes psychomotor and mental retardation in humans, overview); ZMP is an activator of the AMP-activated protein kinase, AMPK, and is toxic in human B lymphocytes and neuroblastoma cell lines, physiological functions of ZMP, overview; succinyladenosine monophosphate -> AMP + fumarate
Substrates and products: 5-aminoimidazole-4-(N-succinylcarboxamide) ribonucleotide -> 5-aminoimidazole-4-carboxamide ribonucleotide + fumarate (product: i.e. AICAR or ZMP)
Inhibitors (-): 5-aminoimidazole-4-carboxamide riboside 5'-monophosphate (i.e. ZMP or AICAR, product inhibition, accumulation in the brain of Lesch-Nyhan disease patients induces inhibition of mitochondrial oxidative phosphorylation and adenylosuccinate lyase activity, followed by dowregulation of ATP levels and multifocal cell death in the cerebellum)
Source tissue: B-lymphocyte; neuroblastoma cell line

Jurecka, A.; Zikanova, M.; Tylki-Szymanska, A.; Krijt, J.; Bogdanska, A; Gradowska, W.; Mullerova, K.; Sykut-Cegielska, J.; Kmoch, S.; Pronicka, E. Clinical, biochemical and molecular findings in seven Polish patients with adenylosuccinate lyase deficiency (2008), Mol. Genet. Metab., 94, 435-442.
Organisms: Homo sapiens
Protein: Polish patients with adenylosuccinate lyase deficiency
Natural substrates and products: 5-aminoimidazole-4-(N-succinylcarboxamide) ribonucleotide -> 5-aminoimidazole-4-carboxamide ribonucleotide + fumarate (the 8th step in the purine nucleotide de novo pathway); succinyladenosine monophosphate -> AMP + fumarate (conversion of adenylosuccinate to adenylate in the purine nucleotide cycle)
Substrates and products: 5-aminoimidazole-4-(N-succinylcarboxamide) ribonucleotide -> 5-aminoimidazole-4-carboxamide ribonucleotide + fumarate (i.e. SAICAR; product: i.e. AICAR); succinyladenosine monophosphate -> AMP + fumarate
Variants: D215H (naturally occuring mutation, two homozygous and two compound heterozygous mutant variants); D268H (naturally occuring mutation, two homozygous and two compound heterozygous mutant variants); I351T (naturally occuring mutation, two homozygous and two compound heterozygous mutant variants); genotype is related to severity of the mental retardation phenotype, overview; R426H (naturally occuring mutation, two homozygous and two compound heterozygous mutant variants); S23R (naturally occuring mutation, two homozygous and two compound heterozygous mutant variants); T242I (naturally occuring mutation, two homozygous and two compound heterozygous mutant variants); Y114H (naturally occuring mutation, two homozygous and two compound heterozygous mutant variants)
Cloning: ADSL gene, genotyping in Polish patients with adenylosuccinate lyase deficiency compared to the wild-type, overview
Names used: ADSL

Sivendran, S.; Colman, R.F. Effect of a new non-cleavable substrate analog on wild-type and serine mutants in the signature sequence of adenylosuccinate lyase of Bacillus subtilis and Homo sapiens (2008), Protein Sci., 17, 1162-1174.
Organisms: Bacillus subtilis, Homo sapiens
Protein: ADSL (P30566) [Homo sapiens]
Reaction and mechanism: (S)-2-[5-amino-1-(5-phospho-D-ribosyl)imidazole-4-carboxamido]succinate = fumarate + 5-amino-1-(5-phospho-D-ribosyl)imidazole-4-carboxamide (uni-bi mechanism, where fumarate is removed by beta-elimination via a general base-general acid mechanism) [Bacillus subtilis, Homo sapiens]; N6-(1,2-dicarboxyethyl)AMP = fumarate + AMP (uni-bi mechanism, where fumarate is removed by beta-elimination via a general base-general acid mechanism) [Bacillus subtilis, Homo sapiens]
Natural substrates and products: 5-aminoimidazole-4-(N-succinylcarboxamide) ribonucleotide -> 5-aminoimidazole-4-carboxamide ribonucleotide + fumarate (i.e. SAICAR; product: i.e. AICAR) [Bacillus subtilis, Homo sapiens]; adenylosuccinate lyase catalyzes two reactions in the biosynthesis of purine nucleotides [Bacillus subtilis, Homo sapiens]; succinyladenosine monophosphate -> AMP + fumarate [Bacillus subtilis, Homo sapiens]
Substrates and products: residue Ser289 is essential for catalysis [Homo sapiens]; residues Ser262 and Ser263 in a flexible loop of the enzyme are essential for catalysis [Bacillus subtilis]
Inhibitors (-): adenosine phosphonobutyric acid, 2'(3'),5'-diphosphate (i.e. APBADP, the non-cleavable substrate analogue acts as a competitive inhibitor with respect to either substrate. ASL binds up to 4 mol of APBADP per mole of enzyme tetramer, the enzyme exhibits negative cooperativity. Binding to enzyme mutants, overview) [Bacillus subtilis]; adenosine phosphonobutyric acid, 2'(3'),5'-diphosphate (i.e. APBADP, the non-cleavable substrate analogue acts as a competitive inhibitor with respect to either substrate. ASL binds up to 4 mol of APBADP per mole of enzyme tetramer, the enzyme exhibits positive cooperativity) [Homo sapiens]
Ki: 0.16 mM for adenosine phosphonobutyric acid, 2'(3'),5'-diphosphate (inhibition kinetics, overview) [Bacillus subtilis]; 0.21 mM for adenosine phosphonobutyric acid, 2'(3'),5'-diphosphate (inhibition kinetics, overview) [Homo sapiens]
KM: 0.0003 mM for 5-aminoimidazole-4-(N-succinylcarboxamide) ribonucleotide (pH 7.0, 25°C, mutant S290A) [Homo sapiens]; 0.0016 mM for 5-aminoimidazole-4-(N-succinylcarboxamide) ribonucleotide (pH 7.0, 25°C, wild-type enzyme) [Homo sapiens]; 0.0029 mM for 5-aminoimidazole-4-(N-succinylcarboxamide) ribonucleotide (pH 7.0, 25°C, wild-type enzyme) [Bacillus subtilis]
Variants: D69N (site-directed mutagenesis, the mutant shows altered binding of inhibitory substrate analogue adenosine phosphonobutyric acid, 2'(3'),5'-diphosphate compared to the wild-type enzyme) [Bacillus subtilis]; H141Q (site-directed mutagenesis, the mutant shows altered binding of inhibitory substrate analogue adenosine phosphonobutyric acid, 2'(3'),5'-diphosphate compared to the wild-type enzyme) [Bacillus subtilis]; H68A (site-directed mutagenesis, the mutant shows altered binding of inhibitory substrate analogue adenosine phosphonobutyric acid, 2'(3'),5'-diphosphate compared to the wild-type enzyme) [Bacillus subtilis]; H89Q (site-directed mutagenesis, the mutant shows altered binding of inhibitory substrate analogue adenosine phosphonobutyric acid, 2'(3'),5'-diphosphate compared to the wild-type enzyme) [Bacillus subtilis]; H89R (site-directed mutagenesis, the mutant shows altered binding of inhibitory substrate analogue adenosine phosphonobutyric acid, 2'(3'),5'-diphosphate compared to the wild-type enzyme) [Bacillus subtilis]; S262A (site-directed mutagenesis, the mutant shows no activity and altered molecular weight compared to the wild-type enzyme) [Bacillus subtilis]; S262H (site-directed mutagenesis, the mutant shows no activity and altered molecular weight compared to the wild-type enzyme) [Bacillus subtilis]; S263A (site-directed mutagenesis, the mutant shows no activity and altered molecular weight compared to the wild-type enzyme) [Bacillus subtilis]; S263H (site-directed mutagenesis, the mutant shows no activity and altered molecular weight compared to the wild-type enzyme) [Bacillus subtilis]; S289A (site-directed mutagenesis, the mutant shows no activity, and altered molecular weight and binding of inhibitory substrate analogue adenosine phosphonobutyric acid, 2'(3'),5'-diphosphate compared to the wild-type enzyme) [Homo sapiens]; S289H (site-directed mutagenesis, the mutant shows no activity, and altered molecular weight and binding of inhibitory substrate analogue adenosine phosphonobutyric acid, 2'(3'),5'-diphosphate compared to the wild-type enzyme) [Homo sapiens]; S290A (site-directed mutagenesis, the mutant shows altered molecular weight and binding of inhibitory substrate analogue adenosine phosphonobutyric acid, 2'(3'),5'-diphosphate compared to the wild-type enzyme) [Homo sapiens]; S290H (site-directed mutagenesis, the mutant shows no activity, and altered molecular weight and binding of inhibitory substrate analogue adenosine phosphonobutyric acid, 2'(3'),5'-diphosphate compared to the wild-type enzyme) [Homo sapiens]
Molecular weight: 191000 Da (wild-type enzyme, light scattering) [Bacillus subtilis]; 192000 Da (mutant S263H, light scattering) [Bacillus subtilis]; 196000 Da (mutant S262A, light scattering) [Bacillus subtilis]; 197000 Da (mutant S263A, light scattering) [Bacillus subtilis]; 199000 Da (mutant S262H, light scattering) [Bacillus subtilis]; 221000 Da (mutant S290H, light scattering) [Homo sapiens]; 227000 Da (wild-type enzyme and mutant S289H, light scattering) [Homo sapiens]; 234000 Da (mutant S290A, light scattering) [Homo sapiens]; 237000 Da (mutant S289A, light scattering) [Homo sapiens]
pH optimum: 7 (assay at) [Bacillus subtilis, Homo sapiens]
Temperature optimum: 25 °C (assay at) [Bacillus subtilis, Homo sapiens]
Names used: ASL [Bacillus subtilis, Homo sapiens]

Jurecka, A.; Tylki-Szymanska, A.; Zikanova, M.; Krijt, J.; Kmoch, S. D-Ribose therapy in four Polish patients with adenylosuccinate lyase deficiency: absence of positive effect (2008), J. Inherit. Metab. Dis., 31, S329-332.
Organisms: Homo sapiens
Natural substrates and products: adenylosuccinate lyase deficiency is an autosomal recessive disorder of the purine de novo synthesis pathway and purine nucleotide cycleby severe neurological involvement including hypotonia, seizures, developmental delay and autistic features. Epilepsy in ADSL deficiency is frequent and occurs in approximately two-thirds of patients, beginning either early in the neonatal period or after the first year of life
Names used: ADSL

Kozlov, G.; Nguyen, L.; Pearsall, J.; Gehring, K. The structure of phosphate-bound Escherichia coli adenylosuccinate lyase identifies His171 as a catalytic acid (2009), Acta Crystallogr. Sect. F, 65, 857-861.
Organisms: Escherichia coli
Protein: purB (Q8X737)
Natural substrates and products: 5-aminoimidazole-4-(N-succinylcarboxamide) ribonucleotide -> 5-aminoimidazole-4-carboxamide ribonucleotide + fumarate; succinyladenosine monophosphate -> AMP + fumarate
Subunits: homotetramer (x-ray crystallography)
Molecular weight: 200000 Da (gel filtration)
Crystal structure: hanging drop vapor diffusion method, using 1.4 M sodium/potassium phosphate pH 7.5 and 4% (v/v) glycerol
Cloning: expressed in Escherichia coli BL21(DE3) cells
Purification: Q-Sepharose column chromatography and gel filtration
Names used: ASL

Ariyananda, L.d.e..Z.; Lee, P.; Antonopoulos, C.; Colman, R.F. Biochemical and biophysical analysis of five disease-associated human adenylosuccinate lyase mutants (2009), Biochemistry, 48, 5291-5302.
Organisms: Homo sapiens
Protein: ADSL (P30566)
Natural substrates and products: 5-aminoimidazole-4-(N-succinylcarboxamide) ribonucleotide -> 5-aminoimidazole-4-carboxamide ribonucleotide + fumarate; succinyladenosine monophosphate -> AMP + fumarate
Variants: K246E (the mutation is associated with adenylosuccinate lyase deficiency, the Vmax for the K246E mutant enzyme is about 2% that of the wild type enzyme, K246E exists mainly as dimer or monomer); L311V (the mutation is associated with adenylosuccinate lyase deficiency, the Vmax for the L311V mutant enzyme is 72% about 2% that of the wild type enzyme); R194C (the mutation is associated with adenylosuccinate lyase deficiency,Vmax (at 25°C) for R194C is comparable to that of wild type, R194C is rapidly inactivated at 60°C); R396C (the mutation is associated with adenylosuccinate lyase deficiency the Vmax for the R396C mutant enzyme is about 16% that of the wild type enzyme); R396H (the mutation is associated with adenylosuccinate lyase deficiency, Vmax (at 25°C) for R194C is considerably reduced and affinity for adenylosuccinate is retained)
Subunits: homotetramer (4 * 57000, SDS-PAGE); homotetramer (4 * 56000, analytical ultracentrifugation)
Molecular weight: 56000 Da (4 * 56000, analytical ultracentrifugation); 57000 Da (4 * 57000, SDS-PAGE); 223000 Da (gel filtration, at 22°C); 227000 Da (analytical ultracentrifugation, at 37°C); 230000 Da (analytical ultracentrifugation, at 25°C)
Thermal stability: 60 °C (wild type and mutant enzymes R396H and R396C are relatively stable at 60°C for about 4 h, the R194C mutant enzyme loses most of its activity within about 1 h of incubation at 60 °C)
Cloning: expressed in Escherichia coli Rosetta 2 (DE3) cells
Purification: Ni-NTA agarose column chromatography
Names used: ASL

Mierzewska, H.; Schmidt-Sidor, B.; Jurkiewicz, E.; Bogdanska, A.; Kusmierska, K.; Stepien, T. Severe encephalopathy with brain atrophy and hypomyelination due to adenylosuccinate lyase deficiency--MRI, clinical, biochemical and neuropathological findings of Polish patients (2009), Folia Neuropathol., 47, 314-320.
Organisms: Homo sapiens
Function: malfunction (adenylosuccinate lyase deficiency causes encephalopathy with epilepsy and marked psychomotor retardation)
Names used: ADSL

Zikanova, M.; Skopova, V.; Hnizda, A.; Krijt, J.; Kmoch, S. Biochemical and structural analysis of 14 mutant ADSL enzyme complexes and correlation to phenotypic heterogeneity of adenylosuccinate lyase deficiency (2010), Hum. Mutat., 31, 445-455.
Organisms: Homo sapiens
Protein: ADSL (P30566)
Natural substrates and products: 5-aminoimidazole-4-(N-succinylcarboxamide) ribonucleotide -> 5-aminoimidazole-4-carboxamide ribonucleotide + fumarate; succinyladenosine monophosphate -> AMP + fumarate
Function: malfunction (phenotypic severity in ADSL deficiency is correlated with residual enzymatic activity and structural stability of the corresponding mutant ADSL complexes and does not result from genotype-specific disproportional catalytic activities toward one of the enzyme substrates)
Variants: D215H (the mutation is associated with ADSL deficiency and shows 92% activity using 5-aminoimidazole-4-(N-succinylcarboxamide) ribonucleotide as substrate at 25°C compared to the wild type enzyme); D268H (the mutation is associated with ADSL deficiency and shows 20% activity using 5-aminoimidazole-4-(N-succinylcarboxamide) ribonucleotide as substrate at 25°C compared to the wild type enzyme); D430N (the mutation is associated with ADSL deficiency and shows 151% activity using 5-aminoimidazole-4-(N-succinylcarboxamide) ribonucleotide as substrate at 25°C compared to the wild type enzyme); D87E (the mutation is associated with ADSL deficiency and shows 91% activity using 5-aminoimidazole-4-(N-succinylcarboxamide) ribonucleotide as substrate at 25°C compared to the wild type enzyme); E376D (the mutation is associated with ADSL deficiency and shows 49% activity using 5-aminoimidazole-4-(N-succinylcarboxamide) ribonucleotide as substrate at 25°C compared to the wild type enzyme); E80D (the mutation is associated with ADSL deficiency and shows 102% activity using 5-aminoimidazole-4-(N-succinylcarboxamide) ribonucleotide as substrate at 25°C compared to the wild type enzyme); I351T (the mutation is associated with ADSL deficiency and shows 151% activity using 5-aminoimidazole-4-(N-succinylcarboxamide) ribonucleotide as substrate at 25°C compared to the wild type enzyme); R190Q (the mutation is associated with ADSL deficiency and shows 119% activity using 5-aminoimidazole-4-(N-succinylcarboxamide) ribonucleotide as substrate at 25°C compared to the wild type enzyme); R194C (the mutation is associated with ADSL deficiency and shows 101% activity using 5-aminoimidazole-4-(N-succinylcarboxamide) ribonucleotide as substrate at 25°C compared to the wild type enzyme); R396C (the mutation is associated with ADSL deficiency and shows 32% activity using 5-aminoimidazole-4-(N-succinylcarboxamide) ribonucleotide as substrate at 25°C compared to the wild type enzyme); R426H (the mutation is associated with ADSL deficiency and shows 89% activity using 5-aminoimidazole-4-(N-succinylcarboxamide) ribonucleotide as substrate at 25°C compared to the wild type enzyme); S23R (the mutation is associated with ADSL deficiency and shows 108% activity using 5-aminoimidazole-4-(N-succinylcarboxamide) ribonucleotide as substrate at 25°C compared to the wild type enzyme); T242I (the mutation is associated with ADSL deficiency and shows 108% activity using 5-aminoimidazole-4-(N-succinylcarboxamide) ribonucleotide as substrate at 25°C compared to the wild type enzyme); T450S (the mutation is associated with ADSL deficiency and shows 68% activity using 5-aminoimidazole-4-(N-succinylcarboxamide) ribonucleotide as substrate at 25°C compared to the wild type enzyme); Y114H (the mutation is associated with ADSL deficiency and shows 37% activity using 5-aminoimidazole-4-(N-succinylcarboxamide) ribonucleotide as substrate at 25°C compared to the wild type enzyme)
Subunits: homotetramer
Thermal stability: 50 °C (at 50°C the wild type enzyme shows 79-84% of the activity at 25°C)
Cloning: expressed in Escherichia coli DH5alphaF'IQ cells as recombinant maltose binding protein-ADSL fusion protein
Names used: ADSL

Chen, B.C.; McGown, I.N.; Thong, M.K.; Pitt, J.; Yunus, Z.M.; Khoo, T.B.; Ngu, L.H.; Duley, J.A. Adenylosuccinate lyase deficiency in a Malaysian patient, with novel adenylosuccinate lyase gene mutations (2010), J. Inherit. Metab. Dis., 33, S159-162.
Organisms: Homo sapiens
Natural substrates and products: 5-aminoimidazole-4-(N-succinylcarboxamide) ribonucleotide -> 5-aminoimidazole-4-carboxamide ribonucleotide + fumarate; succinyladenosine monophosphate -> AMP + fumarate
Source tissue: blood plasma
Variants: A260GfsX24 (the mutation is associated with ADSL deficiency); R149G (the mutation is associated with ADSL deficiency)
Names used: ADSL

Chauhan, P.S.; Nautiyal, C.S. The purB gene controls rhizosphere colonization by Pantoea agglomerans (2010), Lett. Appl. Microbiol., 50, 205-210.
Organisms: Pantoea agglomerans
Natural substrates and products: 5-aminoimidazole-4-(N-succinylcarboxamide) ribonucleotide -> 5-aminoimidazole-4-carboxamide ribonucleotide + fumarate
Function: malfunction (a defect in the colonization phenotype is attributed to the disruption in adenylosuccinate lyase); physiological function (adenylosuccinate lyase is required for rhizosphere colonization in Pantoea agglomerans)